RBBP6 (retinoblastoma binding protein 6)
Signalling relations curated in SPIKE. Organism: Homo sapiens.

- Upstream: ATM regulates (effect not stated) RBBP6 by phosphorylation [Matsuoka 2007, PMID 17525332]
- Interacts with: ZFYVE9 (Y2H) [PMID 15231748]; TP53 (IP) [PMID 16713569]; GRB2 (Y2H) [PMID 20936779]